Pathway figure: S100A10 and PAI-1 are regulated by Smad4-dependent TGFB1-mediated signaling and FOXC2-mediated PI3K signaling
Paper: A novel mechanism of plasminogen activation in epithelial and mesenchymal cells. Moamen Bydoun, et al. Sci Rep. 2018;8:14091. PMC6148250, F8
Automatic matches of the figure's words to Homo sapiens gene names (unchecked): TGFB1, FGF1, TGFBR1, SMAD2, SMAD3, SMAD4, MTOR, FOXC2, S100A10

Caption: S100A10 and PAI-1 are regulated by Smad4-dependent TGFβ1-mediated signaling and FOXC2-mediated PI3K signaling. The model proposes that the treatment of epithelial cells with TGFβ1 increases S100A10 and PAI-1 mRNA and protein levels through canonical Smad-dependent TGFβ1 signaling. S100A10 and PAI-1 are also affected by the pro-growth PI3K pathway. Serum starvation, PI3K inhibition or mTOR inhibition upregulate S100A10 expression suggesting an inhibitory effect through this pathway. The transcription factor FOXC2, which is downstream of PI3K, mediates the repression of S100A10 expression and induction of PAI-1.
